Organism: Xanthobacter versatilis

Sub-pathway: lipid IV(A) from (3R)-3-hydroxytetradecanoyl-[acyl-carrier-protein] and UDP-N-acetyl-alpha-D-glucosamine
Step 6 of 6: Tetraacyldisaccharide 4'-kinase, gene lpxK (Xaut_1481), UniProt A7IFD6, EC 2.7.1.130
  a lipid A disaccharide + ATP = a lipid IVA + ADP + H(+) [RHEA:67840]
  Evidence for the pathway: by sequence model

Pathway: lipid IV(A) biosynthesis (glycolipid biosynthesis) in Xanthobacter versatilis.
